AT4G16220, GDSL esterase/lipase (Arabidopsis thaliana)
======================================================

Lipid-related gene in the LIPID MAPS Proteome Database (LMP010309). Gene ID 827316. UniProt O23469.

Synonyms: DL4150W; FCAALL.316
Alternate names: GDSL esterase/lipase
EC Number: 3.1.1.-
Similarity: Belongs to the 'GDSL' lipolytic enzyme family. {ECO:0000305}.
Subcellular Location: Secreted {ECO:0000305}.
GO function: hydrolase activity, acting on ester bonds (IEA)
GO process: lipid catabolic process (IEA)
GO component: extracellular region (IEA)
Domains: Lipase, GDSL